Reaction catalysed:
- beta-D-galactosyl-(1->3)-N-acetyl-D-glucosamine + phosphate = alpha-D-galactose 1-phosphate + N-acetyl-D-glucosamine
Rhea reactions: beta-D-galactosyl-(1->3)-N-acetyl-D-glucosamine + phosphate = alpha-D-galactose 1-phosphate + N-acetyl-D-glucosamine (RHEA:20285)

Swiss-Prot proteins (3 in 2 organisms):
- Bifidobacterium longum subsp. longum (strain ATCC 15707 / DSM 20219 / JCM 1217 / NCTC 11818 / E194b): lnpA (E8MF13)
- Lachnoclostridium phytofermentans (strain ATCC 700394 / DSM 18823 / ISDg) (Clostridium phytofermentans): Cphy_3030 (A9KQ75), Cphy_0577 (A9KIW5)

This is EC 2.4.1.211, 1,3-beta-galactosyl-N-acetylhexosamine phosphorylase.
Other names: galacto-N-biose phosphorylase; lacto-N-biose phosphorylase; LNBP
Class: Transferases (EC 2.-.-.-) > Glycosyltransferases (EC 2.4.-.-) > Hexosyltransferases (EC 2.4.1.-)
Comments:
- Reaction also occurs with beta-D-galactopyranosyl-(1->3)-N-acetyl-D-galactosamine as the substrate, giving N-acetyl-D-galactosamine as the product.
